MNXR169236: reaction in the MetaNetX namespace

Reaction: N-acetylneuraminate (MNXM1106046) + a ganglioside GT1c (d18:1(4E)) (MNXM9302) = a ganglioside GQ1c (d18:1(4E)) (MNXM9260) + H2O (WATER)
Not balanced or not checked.
Compounds:
- N-acetylneuraminate (MNXM1106046; chebi:35418), C11H18NO9, charge -1, SMILES CC(=O)N[C@H]1[C@H]([C@H](O)[C@H](O)CO)OC(O)(C(=O)[O-])C[C@@H]1O
- a ganglioside GT1c (d18:1(4E)) (MNXM9302; chebi:87789), C78H127N5O47*, charge -3, SMILES [*]C(=O)N[C@@H](CO[C@@H]1O[C@H](CO)[C@@H](O[C@@H]2O[C@H](CO)[C@H](O[C@@H]3O[C@H](CO)[C@H](O)[C@H](O[C@@H]4O[C@H](CO)[C@H](O)[C@H](O)[C@H]4O)[C@H]3NC(C)=O)[C@H](O[C@]3(C(=O)[O-])C[C@H](O)[C@@H](NC(C)=O)[C@H]([C@H](O)[C@@H](CO)O[C@]4(C(=O)[O-])C[C@H](O)[C@@H](NC(C)=O)[C@H]([C@H](O)[C@@H](CO)O[C@]5(C(=O)[O-])C[C@H](O)[C@@H](NC(C)=O)[C@H]([C@H](O)[C@H](O)CO)O5)O4)O3)[C@H]2O)[C@H](O)[C@H]1O)[C@H](O)/C=C/CCCCCCCCCCCCC
- a ganglioside GQ1c (d18:1(4E)) (MNXM9260; chebi:87791), C89H143N6O55*, charge -4, SMILES [*]C(=O)N[C@@H](CO[C@@H]1O[C@H](CO)[C@@H](O[C@@H]2O[C@H](CO)[C@H](O[C@@H]3O[C@H](CO)[C@H](O)[C@H](O[C@@H]4O[C@H](CO)[C@H](O)[C@H](O[C@]5(C(=O)[O-])C[C@H](O)[C@@H](NC(C)=O)[C@H]([C@H](O)[C@H](O)CO)O5)[C@H]4O)[C@H]3NC(C)=O)[C@H](O[C@]3(C(=O)[O-])C[C@H](O)[C@@H](NC(C)=O)[C@H]([C@H](O)[C@@H](CO)O[C@]4(C(=O)[O-])C[C@H](O)[C@@H](NC(C)=O)[C@H]([C@H](O)[C@@H](CO)O[C@]5(C(=O)[O-])C[C@H](O)[C@@H](NC(C)=O)[C@H]([C@H](O)[C@H](O)CO)O5)O4)O3)[C@H]2O)[C@H](O)[C@H]1O)[C@H](O)/C=C/CCCCCCCCCCCCC
- H2O (WATER; mnx:WATER), H2O, charge 0, SMILES [H]O[H]

The same reaction in each source database:
- Rhea 48532: a ganglioside GQ1c (d18:1(4E)) + H2O = a ganglioside GT1c (d18:1(4E)) + N-acetylneuraminate
